FRT1 (SGD:S000005851)
GO-CAM causal activity model. Organism: Saccharomyces cerevisiae S288C.

Annotated activities:
- FRT1 acts in cellular response to alkaline pH [PMID 15189990]
- FRT1 has no recorded molecular function [GO_REF:0000015]
- FRT1 acts in cellular response to salt stress [PMID 15189990]
Other statements:
- FRT1 (located in endoplasmic reticulum) [PMID 26928762]